Relations of Homo sapiens TMSB4XP8 in Comparative Toxicogenomics Database, through Pathway Commons
This database curates links between chemicals and genes. Its gene-to-gene pairs are inferred by rule, often only because both genes are linked to the same chemical, so the cited papers may not show a direct effect.

TMSB4XP8 has its expression controlled by NAT10 [PMID 35877022].
TMSB4XP8 is affected by benzo[a]pyrene [PMID 27901495]; carcinogenic agent [PMID 22269147]; mutagen [PMID 22269147]; thapsigargin [PMID 22378314]; tunicamycin [PMID 22378314]; valproic acid [PMID 29154799].